Organism: Bos taurus
Type: enzyme
General function: Involved in endothelin receptor activity
Specific function: Receptor for endothelin-1. Mediates its action by association with G proteins that activate a phosphatidylinositol-calcium second messenger system. The rank order of binding affinities for ET-A is: ET1 > ET2 >> ET3.

Associated metabolites
Calcium

Protein: Endothelin-1 receptor (gene EDNRA, UniProt P21450, BMDBP02743)